denecimig
Type: antibody

Targets:
1. coagulation factor IX [F9] (antibody, activation; pKd 5.6; human; PMID 34077951)
2. coagulation factor IX [F9] (antibody, activation; pKd 5.3; human; PMID 34077951)
3. coagulation factor X [F10] (antibody, binding; pKd 6.5; human; PMID 34077951)
4. coagulation factor X [F10] (antibody, binding; pKd 5.8; human; PMID 34077951)